Organism: Homo sapiens

Regulation collected from pathway and interaction resources:
- MPHOSPH10 (U3 small nucleolar ribonucleoprotein protein MPP10) activates [this gene product] [HINT, HPRD, SIGNOR; PMID 12655004, 35271311, 28813493]
- AR (Androgen receptor) regulates transcription of [this gene product] [HTRIdb; PMID 20610535]
- Binding partners, no direction known: APP [HINT, InnateDB; PMID 21244100, 21832049]; ZBTB7B [HuRI, IntAct; PMID 21516116, 25416956]

Intercellular roles and location: intracellular

Target: IMP4
Identifier: Q96G21
Protein name: U3 small nucleolar ribonucleoprotein protein IMP4